Curated lipid reactions of one Homo sapiens enzyme (SwissLipids):

1. NADH + H+ + presqualene diphosphate => NAD+ + squalene + diphosphate (RHEA:22229)
2. H+ + presqualene diphosphate + NADPH => NADP+ + diphosphate + squalene (RHEA:22233)
3. 2 (2E,6E)-farnesyl diphosphate => presqualene diphosphate + diphosphate (RHEA:22673)

This is FDFT1 (Squalene synthase, P37268), Homo sapiens.